Dimming the Powerhouse: Mitochondrial Dysfunction in the Liver and Skeletal Muscle of Intrauterine Growth Restricted Fetuses
Dimming the Powerhouse: Mitochondrial Dysfunction in the Liver and Skeletal Muscle of Intrauterine Growth Restricted Fetuses. Alexander L. Pendleton, et al. Front Endocrinol (Lausanne). 2021;12:612888. PMC8165279, F1

Enzymatic profile for skeletal muscle mitochondria in the IUGR fetus. The schematic outlines major mitochondrial enzymes and their processes in the tricarboxylic acid (TCA) cycle and in the electron transport chain (ETC). Lower abundances (red text) and greater abundances (blue text) for IUGR mitochondria are indicated, whereas enzymes that are not different from control mitochondria are in black text. Proposed decreased metabolic fluxes in IUGR mitochondria are shown with red (lower) and blue (higher). Here, fluxes of pyruvate, amino acids, and fatty acids are all thought to be lower in the IUGR skeletal muscle due to lower enzyme expression involved in each pathway. Initial pyruvate flux is thought to be hindered by higher MPC2 expression and is believed to be further slowed by lower expressions of IDH, OGDH, and SUCLA2. Because these enzymes are also innately involved in amino acid flux into the TCA cycle, amino acid degradation is also believed to be lower in IUGR skeletal muscle mitochondria. Moreover, higher NDUFA4L2 expression in IUGR skeletal muscle mitochondria is believed to slow electron flux leading to a) lower reactive oxygen species (ROS) production b) lower oxygen consumption rates c) lower NADH oxidation. ACO1/2†, aconitate hydratase 1/2 (); CACT†, carnitine–acylcarnitine carrier (); CPT2†, carnitine palmitoyltransferase 1,2 (); CS†, citrate synthase (); FH†, fumarate hydratase (); GOT1, Glutamic-oxaloacetic transaminase 1; GOT2†, glutamic-oxaloacetic transaminase 2 (); IDH†, isocitrate dehydrogenase (); LDHA‡, lactate dehydrogenase A (); LDHB†, lactate dehydrogenase B (); MDH1, malate dehydrogenase 1 (); MDH2†, malate dehydrogenase 2 (); MPC2†, mitochondrial pyruvate carrier 2 (); NDUFA4L2†, NDUFA4 mitochondrial complex associated like 2 (); OGDH†, oxoglutarate dehydrogenase (); PC#, pyruvate carboxylase (, ); PDH●†, pyruvate dehydrogenase (); PDK1-4#, pyruvate dehydrogenase kinases 1-4 (, ); SDHA–D†, succinate dehydrogenase A–D (); SUCLA2†, succinate-CoA ligase ADP-forming subunit β (). †denotes protein data, ‡denotes mRNA data, #denotes protein and mRNA data. ●denotes activity data. The image was created in BioRender.com.

Candidate Homo sapiens genes, from OCR of the figure and alias matching: MDH1, GOT2, ACY1, MDH2, FH, PC, MPC2, MPC1, PDK1, PDK2, PDK3, PDK4, CS, SUCLA2, LDHB, LDHA, IDH3B, OGDH, COXFA4L2
Candidate Mus musculus genes, from OCR of the figure and alias matching: Mdh1, Got2, Acy1, Mdh2, fh, pc, Mpc2, Mpc1, Pdk1, Pdk2, Pdk3, Pdk4, Cs, Sucla2, Ldhb, Ldha, Idh3b, Ogdh, Coxfa4l2
